monoacylsucrose biosynthesis (Solanum) (MetaCyc pathway; reactions matched in BKMS-react)

-  (EC 2.3.1): sucrose + isobutanoyl-CoA = 4-(isobutanoyl)sucrose + coenzyme A
   note: natural substrates
   ids: MetaCyc RXN18C3-24
-  (EC 2.3.1): sucrose + 3-methylbutanoyl-CoA = 4-(3-methylbutanoyl)sucrose + coenzyme A
   note: natural substrates
   ids: MetaCyc RXN18C3-25
-  (EC 2.3.1): sucrose + (2S)-2-methylbutanoyl-CoA = 4-(2-methylbutanoyl)sucrose + coenzyme A
   note: natural substrates
   ids: MetaCyc RXN18C3-26
-  (EC 2.3.1): sucrose + decanoyl-CoA = 4-decanoylsucrose + coenzyme A
   note: natural substrates
   ids: MetaCyc RXN18C3-27
-  (EC 2.3.1): sucrose + lauroyl-CoA = 4-dodecanoylsucrose + coenzyme A
   note: natural substrates
   ids: MetaCyc RXN18C3-28
Gene names in square brackets are Swiss-Prot proteins with that EC number.